Caption: Regulation of proximal tubule glucose transporters in disease. (1) Hyperglycemia enhances filtered glucose and, via SGLT2 (and SGLT1, not shown), the reabsorption of glucose and Na+ in the proximal tubule. (2) Diabetes can increase the renal membrane expression of SGLT2; proposed mechanisms include tubular growth, angiotensin II (Ang II), and hepatocyte nuclear factor HNF-1α, which may respond to basolateral hyperglycemia sensed through GLUT2. (3) Hyperinsulinemia and tubular growth may induce a coordinated upregulation of proximal tubular transport systems, including SGLT2, NHE3, URAT1, and Na+/K+-ATPase. The resulting increase in proximal tubular Na+ retention enhances GFR via tubuloglomerular feedback (TGF), which by increasing brush border torque may further increase luminal membrane transporter density in the early proximal tubule. (4) Diabetes, in part due to the associated acidosis, can enhance gluconeogenesis in the early proximal tubule. The resulting increase in intracellular glucose may feedback inhibit on SGLT2 expression. (5) HNF-1α and HNF-3β upregulate GLUT2, the basolateral exit pathway of glucose. (6) The relevance of apical translocation of GLUT2 in diabetes remains to be determined, but may be secondary to excessive SGLT2-mediated glucose uptake. (7) Increased glucose reabsorption maintains hyperglycemia. Induction of TGFβ1 and tubular growth may be particularly sensitive to basolateral glucose uptake via GLUT1. (8) Hypoxia induced by kidney injury or due to diabetes-induced hyperreabsorption may induce HIF1alpha, which inhibits apical transporters (not shown) and facilitates basolateral glucose uptake and a metabolic shift to glycolysis
Paper: Glucose transporters in the kidney in health and disease. Volker Vallon. Pflugers Arch. ;472(9):1345-1370. PMC7483786, F5
Pathway figure: Glucose transporters in the kidney in health and disease
